Organism: Homo sapiens
Source: scConnect, family

Members (4):
GUCY1A1, GUCY1A2, GUCY1B1, GUCY1B2

Category: Nitric oxide (NO)-sensitive (soluble) guanylyl cyclase